FOE 5043
Homo sapiens, Comparative Toxicogenomics Database, MeSH C094127

FOE 5043 results in increased activity of protein:
- NFE2L2, NR1I2 (PMID 20143881)

FOE 5043 affects the activity of protein:
- NR1I2 (PMID 23611293)
